Regulated entity: mRNA_capping
Type: phenotype
Organism: Homo sapiens
Identifier: SIGNOR-PH178

Curated causal relations that act on it:
- RNMT (mRNA cap guanine-N(7) methyltransferase) up-regulates mRNA_capping (phenotype) (indirect).
  Evidence (PMID 26942677; Homo sapiens, HeLa cell): The creation of translation-competent mRNA is dependent on RNA polymerase II transcripts being modified by addition of the 7-methylguanosine (m7G) cap. The factors that mediate splicing, nuclear export, and translation initiation are recruited to the transcript via the cap. The cap structure is formed by several activities and completed by RNMT (RNA guanine-7 methyltransferase), which catalyzes N7 methylation of the cap guanosine.
- RNGTT (mRNA-capping enzyme) up-regulates the quantity of mRNA_capping (phenotype) by chemical modification (indirect).
  Evidence (PMID 9512541; Homo sapiens): The human mRNA 5'-capping enzyme cDNA was identified. Three highly related cDNAs, HCE1 (human mRNAcappingenzyme1), HCE1A and HCE1B , were isolated from a HeLa cDNA library. The HCE1 cDNA has the longest ORF, which can encode a 69 kDa protein. A short region of 69 bp in the 3'-half of the HCE1 ORF was missing in HCE1A and HCE1B , and, additionally, HCE1B has an early translation termi